Plekho2 (MGI:MGI:2143132)
Organism: Mus musculus
Type: Gene Ontology causal activity model

Annotated activities:
- Plekho2 acts causally upstream of or within macrophage apoptotic process (occurs in peritoneal cavity) [PMID 28627369]
- Plekho2 acts causally upstream of or within macrophage apoptotic process (occurs in blood) [PMID 28627369]
- Plekho2 has no recorded molecular function [GO_REF:0000015]
- Plekho2 acts causally upstream of or within macrophage apoptotic process (occurs in spleen) [PMID 28627369]
Other statements:
- Plekho2 has no recorded location [GO_REF:0000015]